AG 1879
Cavia, Comparative Toxicogenomics Database, MeSH C412373

Interactions in context:
- AG 1879 inhibits the reaction [Tetrachlorodibenzodioxin binds to AHR protein] (PMID 25082669)
